Relations of Homo sapiens IGF1 in Comparative Toxicogenomics Database, through Pathway Commons (part 1 of 2)
Pathway Commons computed the links between genes from records about chemicals. Many just mean that two genes share a chemical or a treatment in the cited papers.

IGF1 catalyses a step that precedes the step catalysed by ABCC3 [PMID 17656051, 19081562, 21239528, 21315524, 22798350, 23152920 and 2 more]; AGT [PMID 17656051, 19081562, 21239528, 21315524, 21885231, 22798350 and 3 more]; AKR1C2 [PMID 11158055, 17656051, 19081562, 21239528, 21315524, 21885231 and 3 more]; AKR1C3 [PMID 17656051, 19010312, 19081562, 20036328, 21239528, 21315524 and 5 more]; AKR1C4 [PMID 11158055, 17656051, 19081562, 21239528, 21315524, 21885231 and 3 more]; AKR1D1 [PMID 17656051, 18624455, 19081562, 21239528, 21315524, 21885231 and 3 more]; APOA1 [PMID 18755261]; CGA [PMID 17656051, 18401014, 19081562, 19228890, 19603415, 20610540 and 10 more]; CXCL8 [PMID 15780010, 17656051, 19081562, 21239528, 21315524, 21885231 and 3 more]; FLG [PMID 17656051, 19081562, 21239528, 21315524, 22798350, 23152920 and 2 more]; FSHB [PMID 15781295, 15967414, 16837613, 17656051, 17954979, 18401014 and 16 more]; GPX1 [PMID 8428933, 15184668, 22843358]; GPX2 [PMID 8428933, 22843358]; GSR [PMID 1901343, 29330302]; GSTP1 [PMID 15231573, 22843358]; GSTZ1 [PMID 1846734, 22843358]; IL1B [PMID 20733350]; INHBA [PMID 17656051, 19081562, 20660033, 21239528, 21315524, 21885231 and 3 more]; LDHB [PMID 23437403, 29330302]; LDLR [PMID 12107554, 18755261]; LHB [PMID 15525572, 15967414, 16303614, 16522735, 17379658, 17656051 and 15 more]; MPO [PMID 22843358, 34085520]; NNT [PMID 23504317, 29330302]; NR1I3 [PMID 29330302, 32428594]; PAEP [PMID 17649829, 17656051, 19081562, 21239528, 21315524, 22798350 and 2 more].
IGF1 catalyses a step that precedes the step catalysed by PC [PMID 23504317, 29330302]; SOD1 [PMID 19243126, 22843358, 29330302, 29419416]; SOD2 [PMID 15964507, 16619034, 17895890, 18930813, 19265433, 21355852 and 3 more]; SRD5A1 [PMID 17656051, 19081562, 21239528, 21315524, 21885231, 22798350 and 4 more]; TGFB1 [PMID 17656051, 18635743, 19081562, 21239528, 21315524, 21885231 and 3 more]; TYMP [PMID 1332906, 11103787].
IGF1 changes the state of ABCG5 [PMID 17055487, 17656051, 19081562, 21239528, 21315524, 21885231 and 3 more]; ABCG8 [PMID 17055487, 17656051, 19081562, 21239528, 21315524, 21885231 and 3 more]; ACYP1 [PMID 17656051, 19081562, 21239528, 21315524, 22798350, 23152920 and 2 more]; ADIPOQ [PMID 24802182, 29330302]; ADORA1 [PMID 17656051, 19081562, 19698761, 21239528, 21315524, 22798350 and 2 more]; AGER [PMID 19833897, 29330302]; AGR2 [PMID 17656051, 19081562, 20531310, 21239528, 21315524, 22798350 and 2 more]; AGT [PMID 17656051, 19081562, 19698761, 21239528, 21315524, 22798350 and 2 more]; AHR [PMID 10478797, 15026081, 16489025, 16675542, 17656051, 19081562 and 12 more]; AICDA [PMID 17656051, 19081562, 19139166, 21239528, 21315524, 22798350 and 2 more]; AKT1 [PMID 17656051, 19081562, 19435893, 21239528, 21315524, 21664031 and 7 more]; ALB [PMID 16313995, 22843358, 23246481, 29330302]; AMY1A [PMID 22843358, 32714076]; APOA1 [PMID 18755261]; APOB [PMID 19489629, 29330302]; APOE [PMID 24802182, 29330302]; APP [PMID 12182891, 17656051, 19081562, 21239528, 21315524, 22798350 and 5 more]; AR [PMID 12676605, 14565775, 14751673, 15597887, 15994348, 17021048 and 17 more]; ARF6 [PMID 17656051, 19081562, 21239528, 21315524, 22798350, 23152920 and 2 more]; ARNT [PMID 16675542, 17656051, 19081562, 21239528, 21315524, 22071320 and 5 more]; AS3MT [PMID 22843358, 27721063]; ATM [PMID 22843358, 30296409]; ATP4A [PMID 17656051, 19081562, 21239528, 21315524, 22798350, 23152920 and 2 more]; ATP5PF [PMID 15949477, 20733350]; ATP7A [PMID 21242307, 22843358].
IGF1 changes the state of ATP7B [PMID 21242307, 22843358]; AZGP1 [PMID 24802182, 29330302]; BCL2 [PMID 17136320, 20733350]; BECN1 [PMID 17656051, 19081562, 20525898, 21034808, 21239528, 21315524 and 4 more]; BID [PMID 12388107, 12574206, 15799720, 16157298, 16413991, 16647178 and 20 more]; BLOC1S1 [PMID 17656051, 19081562, 21239528, 21315524, 22798350, 23152920 and 3 more]; BRCA1 [PMID 16417649, 16489025, 17656051, 19081562, 20631324, 21239528 and 4 more]; BRD4 [PMID 22843358, 24759736]; BRD8 [PMID 17656051, 19081562, 21239528, 21315524, 22798350, 23152920 and 3 more]; BTRC [PMID 17656051, 19081562, 21239528, 21315524, 22798350, 23152920 and 2 more]; C1R [PMID 24802182, 29330302]; C1S [PMID 24802182, 29330302]; C2CD3 [PMID 17656051, 19081562, 21239528, 21315524, 22798350, 23152920 and 2 more]; CACNA1E [PMID 17656051, 19081562, 21239528, 21315524, 22798350, 23152920 and 2 more]; CACNB3 [PMID 17656051, 19081562, 21239528, 21315524, 22798350, 23152920 and 2 more]; CAD [PMID 16675542, 17656051, 19081562, 21239528, 21315524, 22798350 and 2 more]; CALU [PMID 24802182, 29330302]; CAPN1 [PMID 17656051, 19081562, 21239528, 21315524, 22798350, 23152920 and 2 more]; CARM1 [PMID 17656051, 19081562, 20360387, 21239528, 21315524, 22798350 and 2 more]; CASP1 [PMID 27783111, 29330302, 30726812, 35607288, 35961541]; CASP3 [PMID 1332906, 9989825, 10936186, 11570579, 12672908, 14505808 and 69 more]; CASP7 [PMID 22843358, 34077701]; CASP9 [PMID 12626342, 15876423, 17656051, 19081562, 20878536, 21239528 and 13 more]; CATSPERE [PMID 17656051, 19081562, 21239528, 21315524, 22798350, 23152920 and 2 more]; CAV1 [PMID 21705337, 22843358, 25512378].
IGF1 changes the state of CAVIN1 [PMID 21705337, 22843358]; CBX3 [PMID 17656051, 19081562, 21239528, 21315524, 22798350, 23152920 and 2 more]; CCDC158 [PMID 17656051, 19081562, 21239528, 21315524, 22798350, 23152920 and 2 more]; CCDC47 [PMID 17656051, 19081562, 21239528, 21315524, 22798350, 23152920 and 2 more]; CCL2 [PMID 10614622, 16600694, 17656051, 17665966, 18303122, 19081562 and 13 more]; CCL21 [PMID 22843358, 33491125]; CCL25 [PMID 22843358, 33491125]; CCL26 [PMID 22843358, 33491125]; CCL5 [PMID 21963154, 22843358]; CCN5 [PMID 17656051, 19081562, 21239528, 21315524, 22798350, 23152920 and 2 more]; CCND1 [PMID 9705214, 17656051, 19081562, 19838210, 21239528, 21315524 and 3 more]; CCNE1 [PMID 17656051, 19081562, 21239528, 21315524, 22798350, 23152920 and 2 more]; CCNG2 [PMID 17656051, 19081562, 21239528, 21315524, 22596188, 22798350 and 2 more]; CD58 [PMID 17656051, 19081562, 21239528, 21315524, 22798350, 23152920 and 2 more]; CD59 [PMID 12361925, 17045307, 22843358]; CDC14A [PMID 17656051, 19081562, 21239528, 21315524, 22798350, 23152920 and 2 more]; CDH1 [PMID 18791180, 22843358]; CDH5 [PMID 22843358, 24211779]; CDK2 [PMID 9705214, 17656051, 18850315, 19081562, 21239528, 21315524 and 5 more]; CDK4 [PMID 9705214, 17656051, 19081562, 21239528, 21315524, 22798350 and 2 more]; CDKN1A [PMID 9705214, 17656051, 18850315, 19081562, 20696891, 21239528 and 9 more]; CDKN1B [PMID 17656051, 18850315, 19081562, 21239528, 21315524, 21885231 and 3 more]; CEACAM1 [PMID 19924377, 29330302]; CEBPA [PMID 24376792, 29330302]; CEBPB [PMID 9378980, 17395694, 17656051, 19081562, 21239528, 21315524 and 6 more].
IGF1 changes the state of CEBPD [PMID 24376792, 29330302]; CES1 [PMID 16282638, 18755261]; CFL1 [PMID 24802182, 29330302]; CHD2 [PMID 29042441, 29330302]; CHD9 [PMID 17656051, 19081562, 21239528, 21315524, 22798350, 23152920 and 2 more]; CHRNA3 [PMID 11711029, 17656051, 19081562, 21239528, 21315524, 22798350 and 2 more]; CHRNA4 [PMID 11517245, 17656051, 19081562, 21239528, 21315524, 21885231 and 4 more]; CHRNB2 [PMID 11517245, 17656051, 19081562, 21239528, 21315524, 21885231 and 4 more]; CHRNB4 [PMID 11711029, 17656051, 19081562, 21239528, 21315524, 22798350 and 2 more]; CLU [PMID 21242307, 22843358]; CNOT1 [PMID 17656051, 19081562, 21239528, 21315524, 22798350, 23152920 and 2 more]; COG3 [PMID 17656051, 19081562, 21239528, 21315524, 22798350, 23152920 and 2 more]; COL1A1 [PMID 24802182, 29330302]; COL1A2 [PMID 24802182, 29330302]; COL3A1 [PMID 24802182, 29330302]; COL4A2 [PMID 24802182, 29330302]; COL5A1 [PMID 24802182, 29330302]; COL6A1 [PMID 24802182, 29330302]; COL6A2 [PMID 24802182, 29330302]; COMT [PMID 17656051, 19081562, 21239528, 21315524, 22798350, 23152920 and 2 more]; CREBBP [PMID 16417649, 17656051, 17872375, 19081562, 19620290, 19698761 and 11 more]; CRH [PMID 17656051, 19081562, 20702571, 21239528, 21315524, 21885231 and 3 more]; CRHR1 [PMID 17656051, 19081562, 20702571, 21239528, 21315524, 21885231 and 3 more]; CTNNB1 [PMID 17656051, 19081562, 21239528, 21315524, 22798350, 22843358 and 5 more]; CTSD [PMID 2278856, 7498097, 7909315, 8384872, 8385571, 17157789 and 9 more].
IGF1 changes the state of CTSL [PMID 24802182, 29330302]; CXCL1 [PMID 22843358, 33491125]; CXCL12 [PMID 17656051, 19081562, 20549624, 21239528, 21315524, 22798350 and 2 more]; CXCL5 [PMID 22843358, 29330302, 32613381, 33491125]; CXCL6 [PMID 22843358, 33491125]; CXCL8 [PMID 1332906, 8969274, 11103787, 15337792, 16517565, 17656051 and 18 more]; CYC1 [PMID 17656051, 19081562, 21239528, 21315524, 22798350, 23152920 and 2 more]; CYCS [PMID 20525898, 22843358]; CYP17A1 [PMID 14522586, 17656051, 19081562, 21239528, 21315524, 21885231 and 3 more]; CYP1A1 [PMID 15026081, 15837795, 15964790, 16675542, 17656051, 19081562 and 7 more]; CYP1B1 [PMID 17656051, 19081562, 19563207, 21239528, 21315524, 22071320 and 4 more]; CYP2A6 [PMID 17646279, 17656051, 19081562, 21239528, 21315524, 22798350 and 2 more]; CYP2C9 [PMID 17656051, 19081562, 21239528, 21315524, 21768169, 21885231 and 4 more]; CYP3A4 [PMID 9047321, 17656051, 19081562, 21239528, 21315524, 22798350 and 2 more]; DAXX [PMID 14505347, 29330302]; DEK [PMID 17656051, 19081562, 21239528, 21315524, 22798350, 23071688 and 2 more]; DHRS9 [PMID 17656051, 19081562, 20404318, 21239528, 21315524, 22798350 and 2 more]; DHX30 [PMID 17656051, 19081562, 21239528, 21315524, 22798350, 23152920 and 2 more]; DKK4 [PMID 22843358, 33491125]; DNAJA3 [PMID 17656051, 19081562, 21239528, 21315524, 22798350, 23152920 and 2 more]; DNAJB11 [PMID 17656051, 19081562, 21239528, 21315524, 22798350, 23152920 and 2 more]; DNMT1 [PMID 17656051, 19081562, 20631324, 21239528, 21315524, 22798350 and 3 more]; DNMT3B [PMID 17656051, 19081562, 21239528, 21315524, 22798350, 23152920 and 2 more]; DYSF [PMID 17656051, 19081562, 21239528, 21315524, 22798350, 23152920 and 2 more]; E2F1 [PMID 17656051, 19081562, 21239528, 21315524, 22798350, 23152920 and 2 more].
IGF1 changes the state of EDN1 [PMID 14623829, 17656051, 19081562, 20021702, 21239528, 21315524 and 9 more]; EFHD2 [PMID 17656051, 19081562, 21239528, 21315524, 22798350, 23152920 and 2 more]; EFR3A [PMID 17656051, 19081562, 21239528, 21315524, 22798350, 23152920 and 2 more]; EGFR [PMID 17656051, 19081562, 21239528, 21315524, 22798350, 23152920 and 2 more]; EIF2S1 [PMID 17656051, 19081562, 21239528, 21315524, 22798350, 23152920 and 2 more]; EIF4E [PMID 9545260, 22843358]; EIF4EBP1 [PMID 9545260, 22843358]; ELANE [PMID 18755261, 25920576]; ENAH [PMID 17656051, 19081562, 21239528, 21315524, 22798350, 23152920 and 2 more]; ENO1 [PMID 24802182, 29330302]; ENO2 [PMID 24802182, 29330302]; EP300 [PMID 16489025, 17656051, 19081562, 21239528, 21315524, 22798350 and 12 more]; ERBB2 [PMID 18655187, 29330302]; ESR1 [PMID 8858116, 9048584, 9168004, 9391166, 9439733, 9460653 and 208 more]; ESR2 [PMID 8650195, 9492041, 10619402, 10964929, 11014220, 11258963 and 68 more]; ESRRG [PMID 17656051, 19081562, 21239528, 21315524, 22798350, 22935422 and 2 more]; EZH2 [PMID 17656051, 19081562, 21239528, 21315524, 22798350, 23152920 and 2 more]; FAS [PMID 17656051, 19081562, 19139166, 21239528, 21315524, 22798350 and 2 more]; FGF2 [PMID 8849686, 22843358]; FGFR1 [PMID 8849686, 22843358]; FHL2 [PMID 15666801, 17656051, 19081562, 21239528, 21315524, 22798350 and 2 more]; FLNC [PMID 17656051, 19081562, 21239528, 21315524, 22798350, 23152920 and 2 more]; FLT1 [PMID 17656051, 19081562, 19828145, 21239528, 21315524, 22798350 and 2 more]; FN1 [PMID 15086456, 16320596, 21829520, 22843358, 24802182, 29330302]; FOS [PMID 17157789, 17656051, 19081562, 21239528, 21315524, 22798350 and 2 more].
IGF1 changes the state of FOXM1 [PMID 17656051, 19081562, 20208560, 21239528, 21315524, 22798350 and 2 more]; FOXO1 [PMID 17656051, 19081562, 21239528, 21315524, 21768169, 21885231 and 4 more]; FOXO3; FOXO4 [PMID 30726812]; G6PC1 [PMID 17656051, 19081562, 21239528, 21315524, 21768169, 21885231 and 4 more]; GCG [PMID 838844, 29330302]; GH1 [PMID 838844, 15772906, 17656051, 19081562, 21239528, 21315524 and 6 more]; GHRL [PMID 11089560, 11600536, 11756331, 12354137, 12553549, 14599721 and 6 more]; GIPC1 [PMID 17656051, 19081562, 21239528, 21315524, 22798350, 23152920 and 2 more]; GLUD1 [PMID 17656051, 19081562, 21239528, 21315524, 22798350, 23152920 and 2 more]; GNA12 [PMID 17656051, 19081562, 21239528, 21315524, 22798350, 23152920 and 2 more]; GNAQ [PMID 17656051, 19081562, 21239528, 21315524, 22798350, 23152920 and 5 more]; GNB3 [PMID 17656051, 19081562, 21239528, 21315524, 22798350, 23152920 and 2 more]; GNRH1 [PMID 10566683, 17656051, 19081562, 21239528, 21315524, 21885231 and 4 more]; GPC4 [PMID 17656051, 19081562, 21239528, 21315524, 22798350, 23152920 and 2 more]; GPER1 [PMID 17088055, 17656051, 19081562, 21239528, 21300668, 21315524 and 6 more]; GPS2 [PMID 17656051, 19081562, 19858209, 21239528, 21315524, 22798350 and 2 more]; GPT [PMID 29330302, 37586544]; GREB1 [PMID 17656051, 19081562, 20068169, 20846786, 21239528, 21315524 and 8 more]; GSDMD [PMID 29330302, 35607288]; GSK3B [PMID 17656051, 19081562, 20064577, 21239528, 21315524, 22798350 and 4 more]; GSN [PMID 17656051, 19081562, 21239528, 21315524, 22798350, 23152920 and 4 more]; H1-3 [PMID 17656051, 19081562, 21239528, 21315524, 22798350, 23152920 and 2 more]; H19 [PMID 17656051, 17962382, 19081562, 21239528, 21315524, 22798350 and 2 more]; HBB [PMID 25679220, 28911973, 29330302].
IGF1 changes the state of HDAC1 [PMID 16489025, 17656051, 19081562, 21239528, 21315524, 22798350 and 3 more]; HELZ2 [PMID 17656051, 19081562, 21239528, 21315524, 22798350, 23152920 and 3 more]; HIBCH [PMID 24802182, 29330302]; HIF1A [PMID 25192544, 29330302]; HMGB1 [PMID 17513788, 19833897, 22843358, 29330302]; HMOX1 [PMID 21552291, 22843358]; HNF4A [PMID 17656051, 17992261, 19081562, 21239528, 21315524, 21768169 and 6 more]; HOXA10 [PMID 15236964, 15890768, 17656051, 19081562, 21239528, 21315524 and 3 more]; HOXB9 [PMID 17656051, 19081562, 21239528, 21315524, 22798350, 23152920 and 2 more]; HOXC6 [PMID 17656051, 19081562, 21239528, 21315524, 22798350, 23152920 and 2 more]; HP [PMID 24802182, 29330302]; HPRT1 [PMID 7508562, 22539617, 22843358]; HR [PMID 17656051, 19081562, 21239528, 21315524, 22798350, 23152920 and 2 more]; HSD11B1 [PMID 17656051, 19081562, 21239528, 21315524, 22798350, 23152920 and 2 more]; HSD17B10 [PMID 17656051, 19081562, 21239528, 21315524, 21885231, 22798350 and 5 more]; HSD17B2 [PMID 17656051, 19081562, 21239528, 21315524, 21972996, 22798350 and 2 more]; HSDL2 [PMID 17656051, 19081562, 21239528, 21315524, 22798350, 23152920 and 2 more]; HSF2 [PMID 17395694, 17656051, 19081562, 21239528, 21315524, 22798350 and 2 more]; HSP90AA1 [PMID 18655187, 29330302]; HSP90B1 [PMID 24802182, 29330302]; HSPA1A [PMID 17513788, 22843358]; HSPA7 [PMID 17656051, 19081562, 21239528, 21315524, 22798350, 23152920 and 2 more]; HSPB1 [PMID 11174852, 17656051, 19081562, 19698761, 21239528, 21315524 and 5 more]; HSPB8 [PMID 17656051, 19081562, 21239528, 21315524, 22071320, 22798350 and 3 more]; HSPH1 [PMID 17656051, 19081562, 21239528, 21315524, 22798350, 23152920 and 2 more].
IGF1 changes the state of HTR1A [PMID 17656051, 19081562, 21239528, 21315524, 21990073, 22798350 and 2 more]; ICAM1 [PMID 15304054, 22843358, 28214884, 29330302]; IDH3A [PMID 17656051, 19081562, 21239528, 21315524, 22798350, 23152920 and 2 more]; IGF1R [PMID 1697749, 3011795, 3015966, 7493944, 16024245, 17656051 and 10 more]; IGF2 [PMID 16037384, 17656051, 19081562, 21239528, 21315524, 22798350 and 2 more]; IGFBP1 [PMID 17656051, 19081562, 20085912, 21239528, 21315524, 21885231 and 5 more]; IGFBP2 [PMID 15809018, 17656051, 19081562, 21239528, 21315524, 21885231 and 4 more]; IGFBP3 [PMID 15809018, 17656051, 19081562, 21239528, 21315524, 21885231 and 4 more]; IKBKG [PMID 22843358, 30296409]; IL11 [PMID 17656051, 19081562, 20074812, 21239528, 21315524, 21885231 and 4 more]; IL12A [PMID 17656051, 19081562, 20130130, 21239528, 21315524, 21885231 and 4 more]; IL12B [PMID 17656051, 19081562, 20130130, 21239528, 21315524, 21885231 and 4 more]; IL18 [PMID 18951874, 22843358, 29330302, 34212273, 35607288]; IL1B [PMID 16934544, 17656051, 19081562, 19861503, 21239528, 21315524 and 14 more]; IL1R1 [PMID 16354686, 22843358]; IL1RN [PMID 16934544, 17656051, 19081562, 21239528, 21315524, 22798350 and 2 more]; IL2 [PMID 20733350, 22429591]; IL22 [PMID 22843358, 33491125]; IL6 [PMID 9378980, 10022265, 12538720, 14766238, 15304054, 15528032 and 39 more]; IL6ST [PMID 22843358, 33491125]; ILK [PMID 17656051, 19081562, 21239528, 21315524, 22798350, 23152920 and 3 more]; INF2 [PMID 17656051, 19081562, 21239528, 21315524, 22798350, 23152920 and 2 more]; INHBA [PMID 17636213, 17656051, 19081562, 21239528, 21315524, 21885231 and 4 more]; INS [PMID 838844, 9032110, 10430617, 10967106, 15153144, 15531508 and 23 more]; IRS1 [PMID 7534289, 7876259, 8530377, 8621590, 9003010, 9480911 and 19 more].
IGF1 changes the state of ITGA5; ITGB3; ITGB3BP [PMID 17656051, 19081562, 21239528, 21315524, 22798350, 23152920 and 2 more]; JMJD1C [PMID 17656051, 19081562, 21239528, 21315524, 22798350, 23152920 and 2 more]; JPT2 [PMID 17656051, 19081562, 21239528, 21315524, 22798350, 23152920 and 2 more]; JUN [PMID 17088408, 17395694, 17656051, 19081562, 19833897, 21239528 and 6 more]; JUND [PMID 17656051, 19081562, 21239528, 21315524, 22798350, 23019147 and 2 more]; KARS1 [PMID 17656051, 19081562, 21239528, 21315524, 22798350, 23152920 and 2 more]; KAT2B [PMID 17656051, 19081562, 21239528, 21315524, 22798350, 23152920 and 2 more]; KAT5 [PMID 17656051, 19081562, 21239528, 21315524, 22798350, 23152920 and 3 more]; KCNMA1 [PMID 21413024, 29330302]; KCNMB1 [PMID 21413024, 29330302]; KEAP1 [PMID 22843358, 25742418]; KHDRBS2 [PMID 17656051, 19081562, 21239528, 21315524, 22798350, 23152920 and 2 more]; KLK3 [PMID 15950459, 17656051, 19081562, 21239528, 21315524, 22798350 and 2 more]; KLRC1 [PMID 17656051, 17962382, 19081562, 21239528, 21315524, 22798350 and 2 more]; KLRC3 [PMID 17395694, 17656051, 19081562, 21239528, 21315524, 22798350 and 2 more]; KMT2B [PMID 17656051, 19081562, 21239528, 21315524, 22798350, 23152920 and 2 more]; KMT2C [PMID 17656051, 19081562, 21239528, 21315524, 22798350, 23152920 and 4 more]; KMT2D [PMID 17656051, 19081562, 21239528, 21315524, 22798350, 23152920 and 3 more]; KRT19 [PMID 17656051, 19081562, 20160136, 21239528, 21315524, 22798350 and 2 more]; KRT28 [PMID 17656051, 19081562, 21239528, 21315524, 22798350, 23152920 and 2 more]; KRT33B [PMID 17656051, 19081562, 21239528, 21315524, 22798350, 23152920 and 2 more]; L1CAM-AS1 [PMID 17656051, 19081562, 21239528, 21315524, 22798350, 23152920 and 2 more]; LCN2 [PMID 17656051, 19081562, 19698761, 21239528, 21315524, 22798350 and 2 more].
IGF1 changes the state of LCOR [PMID 17656051, 19081562, 21239528, 21315524, 22798350, 23152920 and 4 more]; LEP [PMID 16048798, 17656051, 19081562, 21239528, 21315524, 21885231 and 3 more]; LHB [PMID 909588, 3299987, 16614383, 17629525, 17656051, 19081562 and 7 more]; LHX4 [PMID 17656051, 19081562, 21239528, 21315524, 22798350, 23152920 and 2 more]; LLGL2 [PMID 17656051, 17962382, 19081562, 21239528, 21315524, 22798350 and 2 more]; LMNB2 [PMID 17656051, 19081562, 21239528, 21315524, 22798350, 23152920 and 2 more]; LRRFIP1 [PMID 17656051, 19081562, 21239528, 21315524, 22798350, 23152920 and 2 more]; MAFA [PMID 29330302]; MAGOH [PMID 17656051, 19081562, 21239528, 21315524, 22798350, 23152920 and 2 more]; MAP2K7 [PMID 22843358, 28939911]; MAP3K5 [PMID 14505347, 22843358, 28939911, 29330302]; MAP4K3 [PMID 17656051, 19081562, 21239528, 21315524, 22798350, 23019147 and 2 more]; MAPK1 [PMID 1330321, 7898932, 7992057, 8223433, 8226933, 8248196 and 71 more]; MAPK3 [PMID 1330321, 7898932, 7992057, 8223433, 8226933, 8248196 and 72 more]; MBD2 [PMID 17656051, 19081562, 20631324, 21239528, 21315524, 22798350 and 3 more]; MDM2 [PMID 21552291, 22843358]; MED1 [PMID 15650019, 17656051, 19081562, 21239528, 21315524, 22798350 and 4 more]; MED25 [PMID 17656051, 19081562, 21239528, 21315524, 22798350, 23152920 and 2 more]; MEN1 [PMID 17656051, 19081562, 21239528, 21315524, 22798350, 23152920 and 2 more]; MGMT [PMID 17656051, 19081562, 21239528, 21315524, 22798350, 23152920 and 2 more]; MIF [PMID 22843358, 33491125]; MIR34B [PMID 17656051, 19081562, 21239528, 21315524, 22113133, 22798350 and 2 more]; MMP1 [PMID 17157789, 17656051, 19081562, 21239528, 21315524, 22798350 and 3 more]; MMP2 [PMID 11929863, 15531749, 17561096, 17656051, 19081562, 20733350 and 9 more]; MMP3 [PMID 16009159, 17656051, 19081562, 21239528, 21315524, 21885231 and 4 more].
IGF1 changes the state of MMP7 [PMID 16009159, 17656051, 19081562, 21239528, 21315524, 21885231 and 4 more]; MMP9 [PMID 15531749, 17656051, 19081562, 20951759, 21239528, 21315524 and 6 more]; MT-ATP6 [PMID 17656051, 19081562, 21034808, 21239528, 21315524, 22798350 and 2 more]; MTA1 [PMID 17656051, 19081562, 21239528, 21315524, 22798350, 23152920 and 2 more]; MTOR [PMID 22843358, 29330302, 30296409]; MYC [PMID 17157789, 17656051, 19081562, 19698761, 21239528, 21315524 and 4 more]; MYD88 [PMID 16354686, 22843358]; MYH10 [PMID 16901965, 17656051, 19081562, 21239528, 21315524, 22798350 and 2 more]; N4BP3 [PMID 17656051, 19081562, 21239528, 21315524, 22798350, 23152920 and 2 more]; NAMPT [PMID 23536823, 29330302]; NCOA1 [PMID 10964929, 15236964, 15650019, 16489025, 16819505, 17135255 and 20 more]; NCOA2 [PMID 10964929, 15084758, 17395694, 17656051, 17872375, 19081562 and 13 more]; NCOA3 [PMID 17157789, 17395694, 17656051, 17872375, 17910454, 18997820 and 16 more]; NCOA6 [PMID 17656051, 19081562, 21239528, 21315524, 22798350, 23152920 and 4 more]; NCOR1 [PMID 17157789, 17656051, 17872375, 19081562, 19698761, 19858209 and 11 more]; NCOR2 [PMID 17656051, 19081562, 19698761, 21239528, 21315524, 22798350 and 2 more]; NDUFS3 [PMID 17656051, 19081562, 21239528, 21315524, 22798350, 23152920 and 2 more]; NELFB [PMID 17656051, 19081562, 21239528, 21315524, 22798350, 23152920 and 4 more]; NEMF [PMID 17656051, 19081562, 21239528, 21315524, 22798350, 23152920 and 2 more]; NFE2L2 [PMID 22843358, 24866057, 29486183]; NFKB1 [PMID 9378980, 9973483, 10022265, 10614622, 11961005, 17656051 and 7 more]; NFKBIA [PMID 21347231, 22843358]; NFKBIB [PMID 17656051, 19081562, 21239528, 21315524, 22798350, 23152920 and 3 more]; NKD1 [PMID 17656051, 17962382, 19081562, 21239528, 21315524, 22798350 and 2 more]; NMNAT1 [PMID 17656051, 19081562, 21239528, 21315524, 22798350, 23152920 and 2 more].
IGF1 changes the state of NOS3 [PMID 19105596, 22843358]; NOTCH1 [PMID 17656051, 19081562, 19838210, 21239528, 21315524, 22798350 and 4 more]; NR0B1 [PMID 17656051, 19081562, 21239528, 21315524, 22798350, 23152920 and 3 more]; NR0B2 [PMID 17656051, 19081562, 21239528, 21315524, 22798350, 23152920 and 3 more]; NR1I2 [PMID 14613717, 15650019, 16054614, 17656051, 19081562, 21239528 and 9 more]; NR1I3 [PMID 17656051, 19081562, 21239528, 21315524, 21768169, 21885231 and 4 more]; NR2F1 [PMID 17992261, 29330302]; NR3C1 [PMID 16507850, 17509631, 17656051, 18060946, 19081562, 21239528 and 7 more]; NRBF2 [PMID 17656051, 19081562, 21239528, 21315524, 22798350, 23152920 and 2 more]; NRIP1 [PMID 17656051, 19081562, 21239528, 21315524, 22071320, 22798350 and 6 more]; NSD1 [PMID 17656051, 19081562, 21239528, 21315524, 22798350, 23152920 and 3 more]; NTPCR [PMID 17656051, 19081562, 21239528, 21315524, 22798350, 23152920 and 2 more]; ORM1 [PMID 8946472, 16901474, 17656051, 19081562, 21239528, 21315524 and 4 more]; ORM2 [PMID 8946472, 17656051, 19081562, 21239528, 21315524, 21885231 and 3 more]; P2RX4 [PMID 17656051, 19081562, 21239528, 21315524, 22798350, 23152920 and 2 more]; PABPN1 [PMID 17656051, 19081562, 21239528, 21315524, 22798350, 23152920 and 2 more]; PAIP2 [PMID 12820898, 29330302]; PAK6 [PMID 17656051, 19081562, 21239528, 21315524, 22798350, 23152920 and 3 more]; PAPSS1 [PMID 17656051, 19081562, 21239528, 21315524, 22798350, 23152920 and 2 more]; PARP1 [PMID 14505808, 15228596, 15876423, 17309078, 17656051, 18977016 and 27 more]; PCK1 [PMID 17656051, 19081562, 21239528, 21315524, 21768169, 21885231 and 4 more]; PDGFA [PMID 15866426, 17656051, 19081562, 21239528, 21315524, 22798350 and 2 more]; PDGFB [PMID 15866426, 17656051, 19081562, 21239528, 21315524, 22798350 and 2 more]; PDK3 [PMID 17656051, 19081562, 21239528, 21315524, 22798350, 23152920 and 2 more]; PEBP1 [PMID 24802182, 29330302].